cell division control protein 13
KEGG ortholog K11115
Symbol: CDC13

[Genes in model organisms]
- Saccharomyces cerevisiae (budding yeast): CDC13
